Pathway figure: New Insights into Methyl Jasmonate Regulation of Triterpenoid Biosynthesis in Medicinal Fungal Species Sanghuangporus baumii (Pilát) L.W. Zhou & Y.C. Dai
Paper: New Insights into Methyl Jasmonate Regulation of Triterpenoid Biosynthesis in Medicinal Fungal Species Sanghuangporus baumii (Pilát) L.W. Zhou & Y.C. Dai. Zengcai Liu, et al. J Fungi (Basel). 2022 Sep;8(9):889. PMC9504552, F1

Caption: The mevalonate (MVA) biosynthetic pathway and changes in the contents of total triterpenoids and two terpenoid hormones (cZ and GAs) in response to treatment with different concentrations of MeJA. The mean difference being significant at the 0.05 level, p < 0.05.
